# CRKL
Type: protein
Organism: Homo sapiens
Identifier: P46109
Protein name: Crk-like protein

Targets:
1. CRKL up-regulates MAP4K1 by binding. PMID 9891069
2. CRKL up-regulates the activity of PIK3CB by binding. PMID 28723560